Holo-Lys2 (cpd13373) in ModelSEED biochemistry

formula HRS, charge 0, mass 34.0; SMILES *S

Synonyms: [Enzyme]-Phosphopantetheine; [Enzyme]-acyl-binding site; [Enzyme]-phosphopantetheine

KEGG C11482

Formed in:
- NADPH + H+ + Aminoadip.-S <=> NADP + Allysine + Holo-Lys2 (rxn06675, EC 1.2.1.31)
Consumed in:
- alpha-Aminoadipoyl-C6-AMP + Holo-Lys2 <=> AMP + H+ + Aminoadip.-S (rxn06802, EC 1.2.1.31)